ortho-topolin riboside (part 1 of 2)
Homo sapiens, Comparative Toxicogenomics Database, MeSH C575434

Ortho-topolin riboside results in decreased phosphorylation of protein:
- AKT1, MAPK1, MAPK3 (PMID 35066937)

Ortho-topolin riboside results in increased expression of protein:
- MAPK1, MAPK3 (PMID 35066937)

Ortho-topolin riboside results in increased cleavage of protein:
- CASP3 (PMID 35066937)

Interactions in context:
- [Melatonin co-treated with ortho-topolin riboside] results in decreased expression of ACOT6 mRNA (PMID 38325522)
- [Melatonin co-treated with ortho-topolin riboside] results in decreased expression of CYP19A1 mRNA (PMID 38325522)
- [Melatonin co-treated with ortho-topolin riboside] results in decreased expression of CYP1A1 mRNA (PMID 38325522)
- [Melatonin co-treated with ortho-topolin riboside] results in decreased expression of DDC mRNA (PMID 38325522)
- [Melatonin co-treated with ortho-topolin riboside] results in decreased expression of DISC1 mRNA (PMID 38325522)
- [Melatonin co-treated with ortho-topolin riboside] results in increased expression of DMGDH mRNA (PMID 38325522)
- [Melatonin co-treated with ortho-topolin riboside] results in decreased expression of GCAT mRNA (PMID 38325522)
- [Melatonin co-treated with ortho-topolin riboside] results in increased expression of NPIPA8 mRNA (PMID 38325522)
- [Melatonin co-treated with ortho-topolin riboside] results in decreased expression of PAN3-AS1 mRNA (PMID 38325522)
- [Melatonin co-treated with ortho-topolin riboside] results in decreased expression of SDS mRNA (PMID 38325522)
- [Melatonin co-treated with ortho-topolin riboside] results in decreased expression of SERPINB3 mRNA (PMID 38325522)
- [Melatonin co-treated with ortho-topolin riboside] results in decreased expression of TAT mRNA (PMID 38325522)
- [Melatonin co-treated with ortho-topolin riboside] results in decreased expression of TH mRNA (PMID 38325522)
- [Melatonin co-treated with ortho-topolin riboside] results in decreased expression of TMEM236 mRNA (PMID 38325522)
- [Melatonin co-treated with ortho-topolin riboside] results in increased expression of UBE2F-SCLY mRNA (PMID 38325522)
- [Melatonin co-treated with ortho-topolin riboside] results in decreased expression of UGT1A10 mRNA (PMID 38325522)
- [Melatonin co-treated with ortho-topolin riboside] results in increased expression of UPP2 mRNA (PMID 38325522)

Effects on cell and tissue processes:
- [Melatonin co-treated with ortho-topolin riboside] affects alcohol metabolic process, in A549 Cells (PMID 38325522)
- [Melatonin co-treated with ortho-topolin riboside] affects alcohol metabolic process, in Lung, Cell Line, Tumor (PMID 38325522)
- [[Melatonin co-treated with ortho-topolin riboside] affects alcohol metabolic process] which affects the abundance of Glycerol, in Lung, Cell Line, Tumor (PMID 38325522)
- [[Melatonin co-treated with ortho-topolin riboside] affects alcohol metabolic process] which results in decreased abundance of Glycerol, in A549 Cells (PMID 38325522)
- [[Melatonin co-treated with ortho-topolin riboside] affects alcohol metabolic process] which results in decreased abundance of Inositol, in A549 Cells (PMID 38325522)
- [[Melatonin co-treated with ortho-topolin riboside] affects alcohol metabolic process] which results in decreased abundance of Inositol, in Lung, Cell Line, Tumor (PMID 38325522)
- [[Melatonin co-treated with ortho-topolin riboside] affects alcohol metabolic process] which results in decreased abundance of Ribitol, in A549 Cells (PMID 38325522)
- [[Melatonin co-treated with ortho-topolin riboside] affects alcohol metabolic process] which results in decreased abundance of Ribitol, in Lung, Cell Line, Tumor (PMID 38325522)
- ortho-topolin riboside affects alcohol metabolic process, in A549 Cells (PMID 38325522)
- ortho-topolin riboside affects alcohol metabolic process, in Lung, Cell Line, Tumor (PMID 38325522)
- [ortho-topolin riboside affects alcohol metabolic process] which results in decreased abundance of Glycerol, in A549 Cells (PMID 38325522)
- [ortho-topolin riboside affects alcohol metabolic process] which results in decreased abundance of Inositol, in A549 Cells (PMID 38325522)
- [ortho-topolin riboside affects alcohol metabolic process] which results in decreased abundance of Inositol, in Lung, Cell Line, Tumor (PMID 38325522)
- [ortho-topolin riboside affects alcohol metabolic process] which results in decreased abundance of Ribitol, in Lung, Cell Line, Tumor (PMID 38325522)
- [Melatonin co-treated with ortho-topolin riboside] affects amino acid metabolic process, in A549 Cells (PMID 38325522)
- [Melatonin co-treated with ortho-topolin riboside] affects amino acid metabolic process, in Lung, Cell Line, Tumor (PMID 38325522)
- [[Melatonin co-treated with ortho-topolin riboside] affects amino acid metabolic process] which affects the abundance of Glutamic Acid, in Lung, Cell Line, Tumor (PMID 38325522)
- [[Melatonin co-treated with ortho-topolin riboside] affects amino acid metabolic process] which affects the abundance of Hydroxyproline, in Lung, Cell Line, Tumor (PMID 38325522)
- [[Melatonin co-treated with ortho-topolin riboside] affects amino acid metabolic process] which results in decreased abundance of Alanine, in A549 Cells (PMID 38325522)
- [[Melatonin co-treated with ortho-topolin riboside] affects amino acid metabolic process] which results in decreased abundance of Alanine, in Lung, Cell Line, Tumor (PMID 38325522)
- [[Melatonin co-treated with ortho-topolin riboside] affects amino acid metabolic process] which results in decreased abundance of Asparagine, in A549 Cells (PMID 38325522)
- [[Melatonin co-treated with ortho-topolin riboside] affects amino acid metabolic process] which results in decreased abundance of Asparagine, in Lung, Cell Line, Tumor (PMID 38325522)
- [[Melatonin co-treated with ortho-topolin riboside] affects amino acid metabolic process] which results in decreased abundance of Aspartic Acid, in A549 Cells (PMID 38325522)
- [[Melatonin co-treated with ortho-topolin riboside] affects amino acid metabolic process] which results in decreased abundance of Aspartic Acid, in Lung, Cell Line, Tumor (PMID 38325522)
- [[Melatonin co-treated with ortho-topolin riboside] affects amino acid metabolic process] which results in decreased abundance of beta-Alanine, in A549 Cells (PMID 38325522)
- [[Melatonin co-treated with ortho-topolin riboside] affects amino acid metabolic process] which results in decreased abundance of Cysteine, in A549 Cells (PMID 38325522)
- [[Melatonin co-treated with ortho-topolin riboside] affects amino acid metabolic process] which results in decreased abundance of Cysteine, in Lung, Cell Line, Tumor (PMID 38325522)
- [[Melatonin co-treated with ortho-topolin riboside] affects amino acid metabolic process] which results in decreased abundance of Glutamic Acid, in A549 Cells (PMID 38325522)
- [[Melatonin co-treated with ortho-topolin riboside] affects amino acid metabolic process] which results in decreased abundance of Glycine, in A549 Cells (PMID 38325522)
- [[Melatonin co-treated with ortho-topolin riboside] affects amino acid metabolic process] which results in decreased abundance of Isoleucine, in A549 Cells (PMID 38325522)
- [[Melatonin co-treated with ortho-topolin riboside] affects amino acid metabolic process] which results in decreased abundance of Isoleucine, in Lung, Cell Line, Tumor (PMID 38325522)
- [[Melatonin co-treated with ortho-topolin riboside] affects amino acid metabolic process] which results in decreased abundance of Leucine, in Lung, Cell Line, Tumor (PMID 38325522)
- [[Melatonin co-treated with ortho-topolin riboside] affects amino acid metabolic process] which results in decreased abundance of Lysine, in A549 Cells (PMID 38325522)
- [[Melatonin co-treated with ortho-topolin riboside] affects amino acid metabolic process] which results in decreased abundance of Lysine, in Lung, Cell Line, Tumor (PMID 38325522)
- [[Melatonin co-treated with ortho-topolin riboside] affects amino acid metabolic process] which results in decreased abundance of Proline, in A549 Cells (PMID 38325522)
- [[Melatonin co-treated with ortho-topolin riboside] affects amino acid metabolic process] which results in decreased abundance of Proline, in Lung, Cell Line, Tumor (PMID 38325522)
- [[Melatonin co-treated with ortho-topolin riboside] affects amino acid metabolic process] which results in decreased abundance of Pyrrolidonecarboxylic Acid, in A549 Cells (PMID 38325522)
- [[Melatonin co-treated with ortho-topolin riboside] affects amino acid metabolic process] which results in decreased abundance of Serine, in A549 Cells (PMID 38325522)
- [[Melatonin co-treated with ortho-topolin riboside] affects amino acid metabolic process] which results in decreased abundance of Serine, in Lung, Cell Line, Tumor (PMID 38325522)
- [[Melatonin co-treated with ortho-topolin riboside] affects amino acid metabolic process] which results in decreased abundance of Threonine, in A549 Cells (PMID 38325522)
- [[Melatonin co-treated with ortho-topolin riboside] affects amino acid metabolic process] which results in decreased abundance of Threonine, in Lung, Cell Line, Tumor (PMID 38325522)
- [[Melatonin co-treated with ortho-topolin riboside] affects amino acid metabolic process] which results in decreased abundance of Tryptophan, in A549 Cells (PMID 38325522)
- [[Melatonin co-treated with ortho-topolin riboside] affects amino acid metabolic process] which results in decreased abundance of Tryptophan, in Lung, Cell Line, Tumor (PMID 38325522)
- [[Melatonin co-treated with ortho-topolin riboside] affects amino acid metabolic process] which results in decreased abundance of Tyrosine, in A549 Cells (PMID 38325522)
- [[Melatonin co-treated with ortho-topolin riboside] affects amino acid metabolic process] which results in decreased abundance of Tyrosine, in Lung, Cell Line, Tumor (PMID 38325522)
- [[Melatonin co-treated with ortho-topolin riboside] affects amino acid metabolic process] which results in decreased abundance of Valine, in A549 Cells (PMID 38325522)
- [[Melatonin co-treated with ortho-topolin riboside] affects amino acid metabolic process] which results in decreased abundance of Valine, in Lung, Cell Line, Tumor (PMID 38325522)
- [[Melatonin co-treated with ortho-topolin riboside] affects amino acid metabolic process] which results in increased abundance of Glycine, in Lung, Cell Line, Tumor (PMID 38325522)
- [[Melatonin co-treated with ortho-topolin riboside] affects amino acid metabolic process] which results in increased abundance of Phenylalanine, in Lung, Cell Line, Tumor (PMID 38325522)
- ortho-topolin riboside affects amino acid metabolic process, in Lung, Cell Line, Tumor (PMID 35066937, 38325522)
- ortho-topolin riboside affects amino acid metabolic process, in Lung, Cell Line (PMID 35066937)
- ortho-topolin riboside affects amino acid metabolic process, in A549 Cells (PMID 35066937, 38325522)
- [ortho-topolin riboside affects amino acid metabolic process] which affects the abundance of Aspartic Acid, in Lung, Cell Line, Tumor (PMID 38325522)
- [ortho-topolin riboside affects amino acid metabolic process] which affects the abundance of beta-Alanine, in Lung, Cell Line, Tumor (PMID 38325522)
- [ortho-topolin riboside affects amino acid metabolic process] which affects the abundance of Cysteine, in Lung, Cell Line, Tumor (PMID 35066937)
- [ortho-topolin riboside affects amino acid metabolic process] which affects the abundance of Glutamic Acid, in Lung, Cell Line, Tumor (PMID 35066937)
- [ortho-topolin riboside affects amino acid metabolic process] which affects the abundance of Glycine, in Lung, Cell Line, Tumor (PMID 35066937)
- [ortho-topolin riboside affects amino acid metabolic process] which affects the abundance of Isoleucine, in Lung, Cell Line, Tumor (PMID 35066937)
- [ortho-topolin riboside affects amino acid metabolic process] which affects the abundance of Valine, in Lung, Cell Line, Tumor (PMID 35066937)
- [ortho-topolin riboside affects amino acid metabolic process] which results in decreased abundance of Alanine, in Lung, Cell Line, Tumor (PMID 35066937, 38325522)
- [ortho-topolin riboside affects amino acid metabolic process] which results in decreased abundance of Asparagine, in Lung, Cell Line, Tumor (PMID 38325522)
- [ortho-topolin riboside affects amino acid metabolic process] which results in decreased abundance of Aspartic Acid, in Lung, Cell Line, Tumor (PMID 35066937)
- [ortho-topolin riboside affects amino acid metabolic process] which results in decreased abundance of Aspartic Acid, in Lung, Cell Line (PMID 35066937)
- [ortho-topolin riboside affects amino acid metabolic process] which results in decreased abundance of Aspartic Acid, in A549 Cells (PMID 35066937)
- [ortho-topolin riboside affects amino acid metabolic process] which results in decreased abundance of beta-Alanine, in A549 Cells (PMID 35066937, 38325522)
- [ortho-topolin riboside affects amino acid metabolic process] which results in decreased abundance of beta-Alanine, in Lung, Cell Line, Tumor (PMID 35066937)
- [ortho-topolin riboside affects amino acid metabolic process] which results in decreased abundance of Cysteine, in Lung, Cell Line, Tumor (PMID 38325522)
- [ortho-topolin riboside affects amino acid metabolic process] which results in decreased abundance of Glutamic Acid, in Lung, Cell Line (PMID 35066937)
- [ortho-topolin riboside affects amino acid metabolic process] which results in decreased abundance of Glutamic Acid, in A549 Cells (PMID 35066937)
- [ortho-topolin riboside affects amino acid metabolic process] which results in decreased abundance of Glycine, in A549 Cells (PMID 35066937, 38325522)
- [ortho-topolin riboside affects amino acid metabolic process] which results in decreased abundance of Glycine, in Lung, Cell Line, Tumor (PMID 38325522)
- [ortho-topolin riboside affects amino acid metabolic process] which results in decreased abundance of Isoleucine, in Lung, Cell Line, Tumor (PMID 38325522)
- [ortho-topolin riboside affects amino acid metabolic process] which results in decreased abundance of Leucine, in Lung, Cell Line, Tumor (PMID 38325522)
- [ortho-topolin riboside affects amino acid metabolic process] which results in decreased abundance of Lysine, in Lung, Cell Line, Tumor (PMID 35066937, 38325522)
- [ortho-topolin riboside affects amino acid metabolic process] which results in decreased abundance of Lysine, in A549 Cells (PMID 38325522)
- [ortho-topolin riboside affects amino acid metabolic process] which results in decreased abundance of Ornithine, in A549 Cells (PMID 35066937)
- [ortho-topolin riboside affects amino acid metabolic process] which results in decreased abundance of Phenylalanine, in A549 Cells (PMID 35066937)
- [ortho-topolin riboside affects amino acid metabolic process] which results in decreased abundance of Phenylalanine, in Lung, Cell Line, Tumor (PMID 38325522)
- [ortho-topolin riboside affects amino acid metabolic process] which results in decreased abundance of Proline, in Lung, Cell Line, Tumor (PMID 35066937, 38325522)
- [ortho-topolin riboside affects amino acid metabolic process] which results in decreased abundance of Proline, in A549 Cells (PMID 35066937)
- [ortho-topolin riboside affects amino acid metabolic process] which results in decreased abundance of Pyrrolidonecarboxylic Acid, in Lung, Cell Line (PMID 35066937)
- [ortho-topolin riboside affects amino acid metabolic process] which results in decreased abundance of Pyrrolidonecarboxylic Acid, in A549 Cells (PMID 38325522)
- [ortho-topolin riboside affects amino acid metabolic process] which results in decreased abundance of Serine, in Lung, Cell Line, Tumor (PMID 35066937, 38325522)
- [ortho-topolin riboside affects amino acid metabolic process] which results in decreased abundance of Serine, in A549 Cells (PMID 35066937)
- [ortho-topolin riboside affects amino acid metabolic process] which results in decreased abundance of Threonine, in Lung, Cell Line, Tumor (PMID 35066937, 38325522)
- [ortho-topolin riboside affects amino acid metabolic process] which results in decreased abundance of Threonine, in A549 Cells (PMID 35066937)
- [ortho-topolin riboside affects amino acid metabolic process] which results in decreased abundance of Tyrosine, in Lung, Cell Line, Tumor (PMID 38325522)
- [ortho-topolin riboside affects amino acid metabolic process] which results in decreased abundance of Valine, in Lung, Cell Line, Tumor (PMID 38325522)
- [ortho-topolin riboside affects amino acid metabolic process] which results in increased abundance of Asparagine, in A549 Cells (PMID 38325522)
- [ortho-topolin riboside affects amino acid metabolic process] which results in increased abundance of beta-Alanine, in A549 Cells (PMID 35066937)
- [ortho-topolin riboside affects amino acid metabolic process] which results in increased abundance of Glutamic Acid, in A549 Cells (PMID 35066937)
- [ortho-topolin riboside affects amino acid metabolic process] which results in increased abundance of Glycine, in A549 Cells (PMID 35066937)
- [ortho-topolin riboside affects amino acid metabolic process] which results in increased abundance of Hydroxyproline, in A549 Cells (PMID 38325522)
- [ortho-topolin riboside affects amino acid metabolic process] which results in increased abundance of Hydroxyproline, in Lung, Cell Line, Tumor (PMID 38325522)
- [ortho-topolin riboside affects amino acid metabolic process] which results in increased abundance of Isoleucine, in A549 Cells (PMID 35066937)
- [ortho-topolin riboside affects amino acid metabolic process] which results in increased abundance of Proline, in A549 Cells (PMID 38325522)
- [ortho-topolin riboside affects amino acid metabolic process] which results in increased abundance of Pyrrolidonecarboxylic Acid, in Lung, Cell Line, Tumor (PMID 35066937)
- [ortho-topolin riboside affects amino acid metabolic process] which results in increased abundance of Pyrrolidonecarboxylic Acid, in A549 Cells (PMID 35066937)
- [ortho-topolin riboside affects amino acid metabolic process] which results in increased abundance of Tyrosine, in A549 Cells (PMID 38325522)
- [ortho-topolin riboside affects amino acid metabolic process] which results in increased abundance of Valine, in Lung, Cell Line (PMID 35066937)
- ortho-topolin riboside results in increased apoptotic process, in A549 Cells (PMID 35066937)
- [Melatonin co-treated with ortho-topolin riboside] affects ATP metabolic process, in Lung, Cell Line, Tumor (PMID 38325522)
- [[Melatonin co-treated with ortho-topolin riboside] affects ATP metabolic process] which results in decreased abundance of Adenosine Triphosphate, in Lung, Cell Line, Tumor (PMID 38325522)
- Melatonin promotes the reaction [[ortho-topolin riboside affects ATP metabolic process] which results in decreased abundance of Adenosine Triphosphate], in Lung, Cell Line, Tumor (PMID 38325522)
- ortho-topolin riboside affects ATP metabolic process, in A549 Cells, Mitochondria (PMID 35066937)
- ortho-topolin riboside affects ATP metabolic process, in Lung, Cell Line, Tumor (PMID 38325522)
- [ortho-topolin riboside affects ATP metabolic process] which results in decreased abundance of Adenosine Triphosphate, in A549 Cells, Mitochondria (PMID 35066937)
- [ortho-topolin riboside affects ATP metabolic process] which results in decreased abundance of Adenosine Triphosphate, in Lung, Cell Line, Tumor (PMID 38325522)
- [Melatonin co-treated with ortho-topolin riboside] affects carbohydrate metabolic process, in A549 Cells (PMID 38325522)
- [Melatonin co-treated with ortho-topolin riboside] affects carbohydrate metabolic process, in Lung, Cell Line, Tumor (PMID 38325522)
- [[Melatonin co-treated with ortho-topolin riboside] affects carbohydrate metabolic process] which affects the abundance of Glucose, in Lung, Cell Line, Tumor (PMID 38325522)
- [[Melatonin co-treated with ortho-topolin riboside] affects carbohydrate metabolic process] which results in decreased abundance of alpha-glycerophosphoric acid, in A549 Cells (PMID 38325522)
- [[Melatonin co-treated with ortho-topolin riboside] affects carbohydrate metabolic process] which results in decreased abundance of Glucose, in A549 Cells (PMID 38325522)
- [[Melatonin co-treated with ortho-topolin riboside] affects carbohydrate metabolic process] which results in decreased abundance of Glucose-6-Phosphate, in A549 Cells (PMID 38325522)
- [[Melatonin co-treated with ortho-topolin riboside] affects carbohydrate metabolic process] which results in decreased abundance of glyceric acid, in A549 Cells (PMID 38325522)
- [[Melatonin co-treated with ortho-topolin riboside] affects carbohydrate metabolic process] which results in decreased abundance of glyceric acid, in Lung, Cell Line, Tumor (PMID 38325522)
- [[Melatonin co-treated with ortho-topolin riboside] affects carbohydrate metabolic process] which results in decreased abundance of Lactose, in A549 Cells (PMID 38325522)
- [[Melatonin co-treated with ortho-topolin riboside] affects carbohydrate metabolic process] which results in decreased abundance of Lactose, in Lung, Cell Line, Tumor (PMID 38325522)
- [[Melatonin co-treated with ortho-topolin riboside] affects carbohydrate metabolic process] which results in increased abundance of Glucose-6-Phosphate, in Lung, Cell Line, Tumor (PMID 38325522)
- ortho-topolin riboside affects carbohydrate metabolic process, in Lung, Cell Line, Tumor (PMID 35066937, 38325522)
- ortho-topolin riboside affects carbohydrate metabolic process, in Lung, Cell Line (PMID 35066937)
- ortho-topolin riboside affects carbohydrate metabolic process, in A549 Cells (PMID 35066937, 38325522)
- [ortho-topolin riboside affects carbohydrate metabolic process] which affects the abundance of Lactose, in Lung, Cell Line, Tumor (PMID 38325522)
- [ortho-topolin riboside affects carbohydrate metabolic process] which results in decreased abundance of Ascorbic Acid, in A549 Cells (PMID 35066937)
- [ortho-topolin riboside affects carbohydrate metabolic process] which results in decreased abundance of Glucose, in Lung, Cell Line, Tumor (PMID 35066937, 38325522)
- [ortho-topolin riboside affects carbohydrate metabolic process] which results in decreased abundance of Glucose, in Lung, Cell Line (PMID 35066937)
- [ortho-topolin riboside affects carbohydrate metabolic process] which results in decreased abundance of Glucose, in A549 Cells (PMID 35066937)
- [ortho-topolin riboside affects carbohydrate metabolic process] which results in decreased abundance of Glucose-6-Phosphate, in A549 Cells (PMID 35066937, 38325522)
- [ortho-topolin riboside affects carbohydrate metabolic process] which results in decreased abundance of Glucose-6-Phosphate, in Lung, Cell Line, Tumor (PMID 35066937)
- [ortho-topolin riboside affects carbohydrate metabolic process] which results in decreased abundance of Glucose-6-Phosphate, in Lung, Cell Line (PMID 35066937)
- [ortho-topolin riboside affects carbohydrate metabolic process] which results in decreased abundance of glyceric acid, in A549 Cells (PMID 38325522)
- [ortho-topolin riboside affects carbohydrate metabolic process] which results in decreased abundance of glyceric acid, in Lung, Cell Line, Tumor (PMID 38325522)
- [ortho-topolin riboside affects carbohydrate metabolic process] which results in increased abundance of alpha-glycerophosphoric acid, in A549 Cells (PMID 35066937)
